Candidate Homo sapiens genes, from OCR of the figure and alias matching: TRIM28, BAX, RUNX1, EGFR, LCK, SPHK1, CDH1, MTOR

Caption: Epithelial proteomic networks for TRIM28 high (a) and low (b) ratio cases. Both, TRIM28 high (a) and TRIM28 low ratio (b) epithelial tumor tissue proteomic networks consist of three main sub-networks (green, pink and light green). Dominant nodes in the high ratio networks represent pro-survival pathways. Prominent nodes in the low ratio proteomic networks represent pro-apoptotic pathways. Nodes represent proteins quantified by RPPA; the bigger the node, the more significant correlations relative to that molecule. Each line connecting 2 nodes represents a significant correlation between the nodes; the thicker the line, the higher the Spearman ρ correlation. Proteins are grouped on the basis of Spearman ρ values and the number of connections among a group of nodes; strongly correlated nodes are represented close to each other and with the same color
Paper: Stromal TRIM28-associated signaling pathway modulation within the colorectal cancer microenvironment. Seán Fitzgerald, et al. J Transl Med. 2018;16:89. PMC5891886, Fig. 3
Pathway figure: Epithelial proteomic networks for TRIM28 high (a) and low (b) ratio cases
